Reaction: diphosphate + AMP + tetradecenoyl-CoA = ATP + CoA + tetradecenoic acid
Not balanced or not checked.
Compounds:
- diphosphate (MNXM11; chebi:33019), HO7P2, charge -3, SMILES [H]OP(=O)([O-])OP(=O)([O-])[O-]
- AMP (MNXM728294; chebi:456215), C10H12N5O7P, charge -2, SMILES NC1=NC=NC2=C1N=CN2[C@@H]1O[C@H](COP(=O)([O-])[O-])[C@@H](O)[C@H]1O
- tetradecenoyl-CoA (MNXM83848; chebi:26900)
- ATP (MNXM3; chebi:30616), C10H12N5O13P3, charge -4, SMILES NC1=NC=NC2=C1N=CN2[C@@H]1O[C@H](COP(=O)([O-])OP(=O)([O-])OP(=O)([O-])[O-])[C@@H](O)[C@H]1O
- CoA (MNXM727276; chebi:57287), C21H32N7O16P3S, charge -4, SMILES CC(C)(COP(=O)([O-])OP(=O)([O-])OC[C@H]1O[C@@H](N2C=NC3=C2N=CN=C3N)[C@H](O)[C@@H]1OP(=O)([O-])[O-])[C@@H](O)C(=O)NCCC(=O)NCCS
- tetradecenoic acid (MNXM83847; chebi:36004), CHO2*, charge 0, SMILES [*]C(=O)O

The same reaction in each source database:
- ModelSEED: ATP + CoA + tetradecenoate = PPi + AMP + Tetradecenoyl-CoA

Names: fatty-acid--CoA ligase (tetradecenoate); FACOAL141; fatty-acid--CoA ligase (tetradecenoate), peroxisomal; FACOAL141p

Source identifiers: ModelSEED rxn09451, ModelSEED rxn39079
MetaNetX MNXR136035
